D-erythrulose-1-phosphate 3-epimerase
KEGG reaction R11330

Equation:
D-Erythrulose 1-phosphate <=> Erythrulose 1-phosphate

Compounds:
Erythrulose 1-phosphate (C03394, C4H9O7P)
D-Erythrulose 1-phosphate (C21285, C4H9O7P)

Substrate-product pairs:
Erythrulose 1-phosphate / D-Erythrulose 1-phosphate (RC03416)

Enzymes:
D-erythrulose 1-phosphate 3-epimerase (EC 5.1.3.38)

Cross-references:
RHEA: 49587
